Pathway figure: Hypothetical schematic connecting basal IP3R mediated Ca2+ release to protein translation, via AMPK and the TOR signalling pathway
Paper: Control of protein translation by IP3R-mediated Ca2+ release in Drosophila neuroendocrine cells.   Megha, et al. Fly (Austin). 2017;11(4):290-296. PMC5721944, F2
Text mining of the figure suggests these Homo sapiens genes: TSC1, TSC2, MCU

Caption: Hypothetical schematic connecting basal IP3R mediated Ca2+ release to protein translation, via AMPK and the TOR signalling pathway. Basal transfer of Ca2+ from the ER to the inner mitochondria via Porin and Mitochondrial Calcium Uniporter (MCU), promotes ATP synthesis and inhibits phosphorylation of AMP-activated kinase (AMPK). Reduced IP3R mediated Ca2+ release decreases ATP production, leading to increased levels of AMP and ADP, that activates AMPK, which inhibits protein synthesis via its negative regulation of the TOR pathway. Thus, even under nutrient-rich conditions, overall protein synthesis levels would be lower in cells with reduced IP3R function. However, cell survival is not affected as nutrients can keep the insulin/TOR signalling pathway active, thereby over-riding the inhibitory effects of pAMPK on protein synthesis. In conditions where both nutrients are withdrawn as well as IP3R function is compromised, the net reduction in protein synthesis assumes physiological significance.
